RHEA:34879: methyl 3-cyano-2-phenylpropanoate + 2 H2O = 4-methoxy-4-oxo-3-phenylbutanoate + NH4(+)

Left side:
- methyl 3-cyano-2-phenylpropanoate: CHEBI:71185; formula C11H11NO2, charge 0; SMILES COC(=O)C(CC#N)c1ccccc1
- 2 x H2O [water]: CHEBI:15377; formula H2O, charge 0; SMILES O
Right side:
- 4-methoxy-4-oxo-3-phenylbutanoate: CHEBI:71190; formula C11H11O4, charge -1; SMILES COC(=O)C(CC(=O)[O-])c1ccccc1
- NH4(+) [ammonium]: CHEBI:28938; formula H4N, charge 1; SMILES [NH4+]
Reaction SMILES (left to right): COC(=O)C(CC#N)C1=CC=CC=C1.[H]O[H].[H]O[H]>>COC(=O)C(CC(=O)[O-])C1=CC=CC=C1.[H][N+]([H])([H])[H]
Status: approved, chemically balanced.
Comment: Published in Adv. Synth. Catal. 2013, 355, 1763 – 1779 (DOI: 10.1002/adsc.201201098) Nitrilase Activity Screening on Structurally Diverse Substrates: Providing Biocatalytic Tools for Organic Synthesis Vergne-Vaxelaire C., Bordier F., Fossey A., Besnard-Gonnet M., Debard A., Mariage A., Pellouin V., Perret A., Petit J.-L., Stam M., Salanoubat M., Weissenbach J., De Berardinis V. and Zaparucha A.
